Complex: SCF E3 ubiquitin ligase complex, FBXO36 variant
Organism: Homo sapiens
Complex Portal accession: CPX-7976
Also called: SCF-FBXO36 complex; CRL1-FBXO36 complex; SCF-FBX36 complex
Assembly: Heterotetramer

E3 ubiquitin ligase which catalyzes the transfer of ubiquitin from an E2 enzyme to a substrate bound to a substrate receptor by promoting the formation of an isopeptide bond between the Ub carboxy-terminus and specific lysine side chains on the substrate.

Properties: The cullin protein (CUL1) acts as an assembly factor that provides a scaffold for assembly of a RING box-domain protein (RBX1), the adaptor protein (SKP1) and a substrate receptor. CUL1 consists of an N-terminal helical region that adopts a long stalk-like structure and binds the SKP1-F box protein, and a C-terminal globular domain that binds RBX1. CUL1 binds the SKP1-F box protein complex through the N-terminal portion of its first cullin repeat interacting with both SKP1 and the F-box motif

Gene Ontology: ubiquitin binding (GO:0043130); ubiquitin protein ligase activity (GO:0061630); SCF ubiquitin ligase complex (GO:0019005); SCF-dependent proteasomal ubiquitin-dependent protein catabolic process (GO:0031146)

Components:
RBX1 (E3 ubiquitin-protein ligase RBX1, UniProt P62877), 1 copy
SKP1 (S-phase kinase-associated protein 1, UniProt P63208), 1 copy
CUL1 (Cullin-1, UniProt Q13616), 1 copy
FBXO36 (F-box only protein 36, UniProt Q8NEA4), 1 copy

EC: 2.3.2.32
PDB structures: 1LDJ
Evidence: biological system reconstruction evidence based on inference from background scientific knowledge used in manual assertion (ECO:0005547)
References: PMID 34445249, PMID 15520277